# TPP regulon

Organism: Rhodopseudomonas palustris CGA009
Source: RegPrecise 3
Regulator type: RNA regulatory element
Size: 5 genes in 1 operons
Method: comparative genomics reconstruction; positions are relative to the first gene's start codon

Regulated operons:
- thiO-thiS-thiG-thiE-thiC. Element: CCCGTTCCGAGGGGG... at -254 (score 60.2). Genes: thiO (RPA3573): Glycine oxidase ThiO (EC 1.4.3.19); thiS (RPA3574): Thiamine biosynthesis protein ThiS; thiG (RPA3575): Thiazole biosynthesis protein ThiG; thiE (RPA3576): Thiamin-phosphate pyrophosphorylase (EC 2.5.1.3); thiC (RPA3577): Thiamin biosynthesis protein ThiC.

Biological process: Thiamine biosynthesis
Effector: Thiamine pyrophosphate
Regulator family: RF00059
Regulog: TPP - Rhizobiales
